(2R)-4,7-dihydroxy-3-oxo-3,4-dihydro-2H-1,4-benzoxazin-2-yl beta-D-glucopyranoside (cpd24056) in ModelSEED biochemistry

formula C14H17NO10, charge 0, mass 359.0; SMILES O=C1C(O[C@@H]2O[C@H](CO)[C@@H](O)[C@H](O)[C@H]2O)Oc2cc(O)ccc2N1O; InChIKey YCPMEKOJGFYFJJ-BJPDSMLBSA-N

Synonyms: TRIBOA-beta-D-glucoside

MetaCyc CPD-13812

Formed in:
- O2 + 2-Oxoglutarate + (2R)-4-hydroxy-3-oxo-3,4-dihydro-2H-1,4-benzoxazin-2-yl beta-D-glucopyranoside => CO2 + Succinate + (2R)-4,7-dihydroxy-3-oxo-3,4-dihydro-2H-1,4-benzoxazin-2-yl beta-D-glucopyranoside (rxn24194, EC 1.14.11.59, 1.14.20.2)
Consumed in:
- S-Adenosyl-L-methionine + (2R)-4,7-dihydroxy-3-oxo-3,4-dihydro-2H-1,4-benzoxazin-2-yl beta-D-glucopyranoside <=> S-Adenosyl-homocysteine + H+ + (2R)-4-hydroxy-7-methoxy-3-oxo-3,4-dihydro-2H-1,4-benzoxazin-2-yl beta-D-glucopyranoside (rxn24195, EC 2.1.1.241)